Organism: Homo sapiens
Source: UniProt tissue, tissue

Members (2):
CYP4A11, CYP4F2

Category: S3 segments of proximal tubules